RAMP1
Organism: Homo sapiens
Identifier: O60894
Protein name: Receptor activity-modifying protein 1

Regulation collected from pathway and interaction resources:
1. CALCA (Calcitonin) activates RAMP1 [CellTalkDB, EMBRACE, Fantom5, Guide2Pharma, HINT, HPMR, HPRD, Ramilowski2015, STRING, Wang, connectomeDB2020, iTALK; PMID 962079712234182, 9620797, 30139742, 11023820, 11033437, 11693189, 12565884, 14722252, 15692146, 26125036, 30209400, 33602864, 38603770, 12234182, 122]
2. CALCA (Calcitonin gene-related peptide 1) activates RAMP1 [CellTalkDB, EMBRACE, Fantom5, Guide2Pharma, HINT, HPMR, HPRD, Ramilowski2015, STRING, Wang, connectomeDB2020, iTALK; PMID 962079712234182, 9620797, 30139742, 11023820, 11033437, 11693189, 12565884, 14722252, 15692146, 26125036, 30209400, 33602864, 38603770, 12234182, 122]
3. ADM (Pro-adrenomedullin) activates RAMP1 [CellTalkDB, Cellinker, Guide2Pharma; PMID 15361343, 30139742, 11693189, 12565884, 15692146, 9620797]
4. CALCB (Calcitonin gene-related peptide 2) activates RAMP1 [CellTalkDB, EMBRACE, Fantom5, Guide2Pharma, HPMR, Ramilowski2015, STRING, Wang, connectomeDB2020, iTALK; PMID 962079712234182, 12529937, 11693189, 15692146, 9620797]
5. ADM2 (Protein ADM2) activates RAMP1 [CellTalkDB, Fantom5, Guide2Pharma, HPMR, Ramilowski2015, Wang, connectomeDB2020, iTALK; PMID 12684503, 30139742, 21658025]
6. IAPP (Islet amyloid polypeptide) activates RAMP1 [CellTalkDB, Cellinker, Fantom5, Guide2Pharma, HPRD, Ramilowski2015, connectomeDB2020, iTALK; PMID 10385705, 24169554]
7. DCLK3 (Serine/threonine-protein kinase DCLK3) acts on RAMP1 [Cellinker; PMID 30139742]
8. FGFR2 (Fibroblast growth factor receptor 2) acts on RAMP1 [Cellinker; PMID 32589946]
9. VIP (VIP peptides) acts on RAMP1 [CellTalkDB; PMID 15361343]
10. AR (Androgen receptor) regulates transcription of RAMP1 [HTRIdb; PMID 20610535]
11. NKX3-1 (Homeobox protein Nkx-3.1) represses transcription of RAMP1 [ExTRI, NTNU.Curated; PMID 23867798]
12. Binding partners, no direction known: CALCR [HINT, HPRD; PMID 35324283, 38603770, 10385705]; CALCRL [BioGRID, DIP, HINT, HPRD, IntAct, SPIKE; PMID 11847213, 12234182, 12574158, 14722252, 20826335, 11387328, 11535606, 11693189, 12093471, 12419522, 12684503, 30209400, 32049005, 33602864, 9620797, 16293613, 17145710]

Intercellular roles and location: adhesion, cell adhesion, cell surface, extracellular, intracellular, plasma membrane, plasma membrane transmembrane, receptor, receptor regulator, transmembrane, transmembrane predicted